Pathway figure: Glis1 and oxaloacetate in nucleus pulposus stromal cell somatic reprogramming and survival
Paper: Glis1 and oxaloacetate in nucleus pulposus stromal cell somatic reprogramming and survival. Leon Lufkin, et al. Front Mol Biosci. 2022;9:1009402. PMC9671658, F8
Candidate Homo sapiens genes, from OCR of the figure and alias matching: TKT, G6PD, GAPDH, PC, LDHC, PKM, DLAT, PAH

Caption: Schematic of pathways involving glucose and lactate metabolism. (A) Arrows indicate differentially expressed transcripts encoding for an enzyme or transporter in cells derived from the nucleus pulposus (N), annulus fibrosus (A), or adipose (F) tissue. (B) Illustrates NP niche conditions, metabolic pathways and gradients of crucial contributors to the NP niche condition alongside their transporters. Cells were isolated from a single donor to avoid the genotype effect. Cells were analyzed as three replicates for AF and NP and two replicates for FAT cells. P, phosphate; PPP, pentose phosphate pathway; TCA, tricarboxylic acid cycle.
